A KEGG ortholog group

[Pathways]
  Legionellosis (map05134)

This ortholog is effector protein SdeA.
KEGG ortholog K15473
Symbol: sdeA, laiA
